glycerol-3-phosphate shuttle

Organisms with evidence: Arabidopsis thaliana col, Homo sapiens, Saccharomyces cerevisiae
Source: MetaCyc

Identifier: PWY-6118
Synonyms: G3P shuttle; glycerol-3-P shuttle
Pathway class: Other
Linked pathways: glycerone phosphate -> glycolysis I (from glucose 6-phosphate)
Expected taxonomic range: Eukaryota
References: PMID 9171333, 9559543, 16415206, 16661409

Summary:
The rates of oxidation and reduction of NAD and NADH must be balanced for the continuation of both catabolism and anabolism. NADH, produced in the cytosol during glycolysis, need to be oxidized to NAD+. The net NADH oxidation process in the cell occurs primarily via mitochondrial respiration. However, NADH cannot traverse the inner mitochondrial membrane [PMID 16661409]. Therefore, cytosolic reducing equivalents must be transferred to the mitochondria through metabolite shuttles that operate between the two compartments.

One such shuttle is the glycerol-3-phosphate shuttle (G3P shuttle). This shuttle involves the combined actions of a cytoplasmic glycerol-3-phosphate dehydrogenase (NAD+) (EC 1.1.1.8) and a FAD-dependent mitochondrial glycerol-3-phosphate dehydrogenase (EC 1.1.5.3). The cytosolic enzyme consumes NADH during the conversion of dihydroxyacetone phosphate to sn-glycerol 3-phosphate, which can pass through the permeable mitochondrial outer membrane. sn-glycerol 3-phosphate is then reoxidized to dihydroxyacetone phosphate at the outer surface of the inner mitochondrial membrane by the mitochondrial FAD-dependent enzyme, which donates the electrons to the mitochondrial quinone pool. The dihydroxyacetone phosphate is subsequently channeled back to the cytosol. The shuttle operates in yeast [PMID 9171333, 9559543], animals and plants [PMID 16415206].

Reactions in order:
1. an electron-transfer quinone [out] + sn-glycerol 3-phosphate => an electron-transfer quinol [out] + glycerone phosphate (EC 1.1.5.3; RXN-15745)
   enzyme: glycerol-3-phosphate dehydrogenase [Homo sapiens], encoded by GPD2 (P43304); cofactors: FAD; activated by Ca2+ (allosteric)
   enzyme: glycerol-3-phosphate dehydrogenase [Arabidopsis thaliana], encoded by AT3g10370 (At3g10370)
   follows step 2
2. glycerone phosphate + NADH + H+ => sn-glycerol 3-phosphate + NAD+ (EC 1.1.1.8; 1.1.1.8-RXN)
   enzyme: glycerol-3-phosphate dehydrogenase (NAD-dependent), gene not recorded
   enzyme: glycerol-3-phosphate dehydrogenase [Homo sapiens], encoded by GPD1 (P21695)
   enzyme: glycerol 3-phosphate dehydrogenase [Saccharomyces cerevisiae], encoded by GPD1 (YDL022W); inhibited by ATP, ADP, NAD+ (competitive), β-D-fructose 1,6-bisphosphate (competitive)
   enzyme: glycerol-3-phosphate dehydrogenase [Arabidopsis thaliana], encoded by At2G41540; located in cytosol

Genes (4): GPD2, AT3g10370, GPD1, At2G41540
